Text mining of the figure suggests these Mus musculus genes: Gpr55, Rhoa, Apk

Caption: Proposed signaling pathway for LPI in cardiomyocytes that contributes to exacerbation of I/R injury. LPI is known to increase intracellular calcium in cardiomyocytes via direct entry through LTCC's and through PLC/IP 3‐mediated release from the sarcoplasmic reticulum (black arrows). Here we have shown that LPI results in both ROCK and p38 MAPK activation (blue arrows); while p38 MAPK activation has been linked to a pro‐apoptotic effect during ischemia (pink), lack of evidence of activation of pro‐apoptotic pathways suggests this is not the cause of LPI‐induced cardiomyocyte cell injury. The proposed pathways (red arrows) are p38 MAPK‐induced mitochondrial release of Ca2+ and ROS production
Paper: l‐α‐Lysophosphatidylinositol (LPI) aggravates myocardial ischemia/reperfusion injury via a GPR55/ROCK‐dependent pathway. Olivia J. Robertson‐Gray, et al. Pharmacol Res Perspect. 2019 Jun;7(3):e00487. PMC6533556, F7
Pathway figure: Proposed signaling pathway for LPI in cardiomyocytes that contributes to exacerbation of I/R injury
